Organism: Clostridium hiranonis DSM 13275
Source: RegPrecise 3
Regulator type: Transcription factor
Regulation mode: repressor
Size: 1 genes in 1 operons
Method: comparative genomics reconstruction; positions are relative to the first gene's start codon

Regulated operons:
- bioY2. Site: AGGTAAAC-(16)-GTTGACAT at -152 (score 8.3). Genes: bioY2 (CLOHIR_02034): Substrate-specific component BioY of biotin ECF transporter.

Regulon: BirA regulon
Biological process: Biotin biosynthesis
Effector: Biotin
Regulator family: BirA
Regulator locus tag: CLOHIR_01622
Regulog: BirA - Clostridia-2
